dolabradiene monooxygenase
Rhea reaction RHEA:57520

Enzyme classification: EC 1.14.14.159, dolabradiene monooxygenase
Equation: 15,16-epoxydolabrene + reduced [NADPH--hemoprotein reductase] + O2 = 3beta-hydroxy-15,16-epoxydolabrene + oxidized [NADPH--hemoprotein reductase] + H2O + H(+)
Left side:
- 15,16-epoxydolabrene: CHEBI:141821; formula C20H32O, charge 0; SMILES C=C1CCC[C@H]2[C@]3(C)CC[C@](C)(C4CO4)C[C@H]3CC[C@]12C
- reduced [NADPH--hemoprotein reductase]: GENERIC:11964; reactive part FMNH2 (CHEBI:57618)
- O2 [dioxygen]: CHEBI:15379; formula O2, charge 0; SMILES O=O
Right side:
- 3beta-hydroxy-15,16-epoxydolabrene [3β-hydroxy-15,16-epoxydolabrene]: CHEBI:141820; formula C20H32O2, charge 0; SMILES C=C1[C@@H](O)CC[C@H]2[C@]3(C)CC[C@](C)(C4CO4)C[C@H]3CC[C@]12C
- oxidized [NADPH--hemoprotein reductase]: GENERIC:11965; reactive part FMN (CHEBI:58210)
- H2O [water]: CHEBI:15377; formula H2O, charge 0; SMILES O
- H(+) [hydron]: CHEBI:15378; formula H, charge 1; SMILES [H+]
Reaction SMILES (left to right): [H][C@]12CC[C@]3(C)C(=C)CCC[C@@]3([H])[C@]1(C)CC[C@](C)(C1CO1)C2.CC1=C(C)C=C2C(=C1)NC1=C(NC(=O)NC1=O)N2C[C@H](O)[C@H](O)[C@H](O)COP(=O)([O-])[O-].O=O>>[H][C@]12CC[C@]3(C)C(=C)[C@@H](O)CC[C@@]3([H])[C@]1(C)CC[C@](C)(C1CO1)C2.CC1=C(C)C=C2C(=C1)/N=C1/C(=O)[N-]C(=O)N=C1N2C[C@H](O)[C@H](O)[C@H](O)COP(=O)([O-])[O-].[H]O[H].[H+]
Status: approved, chemically balanced.
Cross-references: MetaCyc RXN-19637

Enzymes curated in Swiss-Prot (1 proteins, 1 organisms):
- Zea mays (Maize): CYP71Z16, Dolabradiene monooxygenase (A0A1D6GQ67; physiological direction left-to-right; experimental; PMID:29475898)

Literature: PMID:29475898
